Target of rapamycin signaling
Organism: Homo sapiens. WikiPathways WP1471.
Classified as: insulin signaling pathway; mTOR signaling pathway; adenosine monophosphate-activated protein kinase (AMPK) signaling pathway

TOR signaling is responsible for a cellular reaction towards nutrient and energy availability and hypoxia/stress. The mammalian Target Of Rapamycin (mTOR), a serine/threonine kinase, is the central regulator that consists in two different complexes: a rapamycin-sensitive complex (mTORC1) consisting of mTOR, Raptor and GbetaL that regulates mRNA translation, ribosome biogenesis and autophagy and a second rapamycin-insensitive complex (mTORC2) consisting of mTOR, Rictor GbetaL, Sin1 and Protor 1/2 that regulates survival and a cytoskeletal response.
TOR signaling is highly integrated in other signaling pathways that respond to external conditions, such as the insulin-signaling cascade and AMPK signaling.

Proteins on this pathway have targeted assays available via the CPTAC Assay Portal.

How the pathway is wired (the order is not curated; it follows the arrows of the diagram):
1. [Insulin signaling] -> AKT1
2. AKT1 -| TSC2:TSC1 complex
3. AKT1 -| AKT1S1
4. AKT1 -> Survival
5. TSC2:TSC1 complex -| RHEB
6. RHEB -> MTOR
7. MTOR -| EIF4EBP1
8. EIF4EBP1 -| [mRNA translation]
9. AKT1S1 -| RPTOR:MLST8:MTOR complex
10. RPTOR:MLST8:MTOR complex -| ULK1
11. RPTOR:MLST8:MTOR complex -> RPS6KB1
12. RPTOR:MLST8:MTOR complex -> SREPB2 (dashed line)
13. RPTOR:MLST8:MTOR complex -> [Ribosome biogenesis]
14. RPS6KB1 -> [Autophagy]
15. RPS6KB1 -> [mRNA translation]
16. RPS6KB1 -| [Insulin signaling]
17. SREPB2 -> IDI1
18. high AMP:ATP -> (PRKAB1, PRKAG3, PRKAB2, PRKAG1, PRKAA2, PRKAA1, PRKAG2)
19. Hypoxia -> DDIT4
20. Amino acids -> Amino acids
21. Amino acids -> RRAGC:RRAGD:RRAGB:RRAGA complex
22. RRAGC:RRAGD:RRAGB:RRAGA complex -> RHEB (dashed line)
23. RRAGC:RRAGD:RRAGB:RRAGA complex -> RPTOR
24. PRKAB1 -> TSC2:TSC1 complex
25. PRKAB1 -| RPTOR:MLST8:MTOR complex
26. DDIT4L -> TSC2:TSC1 complex
27. FKBP1A:Rapamycin complex -| RPTOR:MLST8:MTOR complex
28. MLST8:MTOR:MAPKAP1:RICTOR complex -> AKT1
29. MLST8:MTOR:MAPKAP1:RICTOR complex -> PRKCA
30. MLST8:MTOR:MAPKAP1:RICTOR complex -> RAC1
31. PRKCA -> [Actin Organization]
32. PRKCA -> [Cytoskeletal dynamics]
33. ULK3 -> [Autophagy]
34. CDC42 -> [Actin Organization]
35. CDC42 -> [Cytoskeletal dynamics]
36. HMGCR -> [Myelination]

Also drawn, without a connecting line: PRR5; PRR5L

Members (36): PRKAB1, PRKAG3, TSC2, PRKAB2, ULK1, MLST8, RRAGC, RAC1, DDIT4, CDC42, RHEB, PRKAG1, MTOR, HMGCR, PRR5, RPTOR, RRAGD, RPS6KB1, ULK3, RRAGB, PRKAA2, RRAGA, AKT1, FKBP1A, ULK2, PRKAA1, DDIT4L, IDI1, AKT1S1, PRR5L, TSC1, MAPKAP1, PRKCA, PRKAG2, EIF4EBP1, RICTOR

Compounds: Rapamycin

Linked pathways: Ribosome biogenesis; Insulin signaling; Myelination; mRNA translation; Actin Organization; Autophagy; Cytoskeletal dynamics
Diagram labels: AMPK; mTORC1; mTORC2
Literature for components:
- HMGCR: PMID 25310982
- [Myelination]: PMID 25310982
- IDI1: PMID 25310982
- SREPB2: PMID 25310982
References:
- Sancak Y et al. (2009) Rag proteins regulate amino-acid-induced mTORC1 signalling. Biochem Soc Trans. PMID 19143648
- Wullschleger S et al. (2006) TOR signaling in growth and metabolism. Cell. PMID 16469695
- Norrmén C et al. (2014) mTORC1 controls PNS myelination along the mTORC1-RXRγ-SREBP-lipid biosynthesis axis in Schwann cells. Cell Rep. PMID 25310982
- Corradetti MN et al. (2006) Upstream of the mammalian target of rapamycin: do all roads pass through mTOR? Oncogene. PMID 17041621
- Yang Q et al. (2007) Expanding mTOR signaling. Cell Res. PMID 17680028
- Inoki K et al. (2006) Complexity of the TOR signaling network. Trends Cell Biol. PMID 16516475